SynGO synapse annotation of Grid1
GO-CAM causal activity model. Organism: Mus musculus.
Rationale: GluD1 is shown to primarily localize to the postsynaptic density of excitatory synapses in CA1 neurons of the mouse hippocampus (Figure 8 g, h). Antibodies used for electron microscopy analyses were validated by western blotting using GRID1-/- and did not cross react with GluD2 in HEK cells (Figure 5a,b). Experimental description: western blot: HEK cells; no information on plasmid DNA used, they might be mouse cDNAs for GluD1 and GluD2 because they test antibodies and mRNA probes with them. Electron microscopy: mouse brain section
Gene products: Grid1

Annotated activities:
1. activity of Grid1 [PMID 25001082]
   occurs in: postsynaptic density membrane (part of glutamatergic synapse (part of hippocampal formation)) [PMID 25001082]